Reactions of a pathway with the enzymes measured for them
1. H+ + NADPH + Acetyl-CoA + 3 Malonyl-CoA <-> H2O + NADP+ + 4 Coenzyme A + 3 CO2 + 6-Methylsalicylate

Pathway: Biosynthesis of enediyne antibiotics (SABIO-RK).